Increased, Ataxia, paralysis, or hyperactivity
Key event 602, AOP-Wiki

Level of organisation: Organ
Organ: skeletal muscle tissue
Component: process ataxia (MP:0001393), action increased
Component: process hyperactivity (MP:0001399), action increased
Component: process paralysis (MP:0000753), action increased
Upstream events: Overactivation, muscle contraction; Increase, Dopaminergic activity
Downstream events: Increased Mortality; Reduced, Swimming performance

Part of:
- Axonal sodium channel modulation leading to acute mortality (AOP 96, as key event)
- Behavioral abnormalities due to increased expression of dopamine transporter and receptor-related genes (AOP 611, as key event)